MNXR145015: 4-hydroxybutanoate:NADP+ oxidoreductase

Reaction: succinate semialdehyde + H(+) + NADPH = NADP(+) + 4-hydroxybutanoate
Mass and charge balanced.
EC numbers: 1; 1.1.1; 1.1.1.-; 1.1.1.2 (alcohol dehydrogenase (NADP(+))); 1.1.1.co; 1.1.1.n11 (succinic semialdehyde reductase); 1.2.1.16 (succinate-semialdehyde dehydrogenase [NAD(P)(+)])

The same reaction in each source database:
- KEGG R09281 (4-hydroxybutanoate:NADP+ oxidoreductase): 4-Hydroxybutanoic acid + NADP+ <=> Succinate semialdehyde + H+ + NADPH
- MetaCyc RXN-11002: NADP+ + 4-hydroxybutanoate <= H+ + NADPH + succinate semialdehyde
- Rhea 26381: 4-hydroxybutanoate + NADP(+) = succinate semialdehyde + NADPH + H(+)
- SABIO-RK 10705: H+ + NADPH + Succinate semialdehyde = NADP+ + 4-Hydroxybutanoate
- ModelSEED rxn16141 (R09281; 4-hydroxybutanoate:NADP+ oxidoreductase): NADP + 4-Hydroxybutanoate = NADPH + H+ + 4-Oxobutanoate
- ModelSEED rxn38971 (RXN-6903.m.chlamyexp.NADP_NADPH; 4-hydroxybutanoate:NADP+ oxidoreductase): NADPH + H+ + 4-Oxobutanoate = NADP + 4-Hydroxybutanoate
